TMEM151B (Homo sapiens): relations recorded in Comparative Toxicogenomics Database

TMEM151B is affected by amphotericin B [PMID 28534445]; benzo[a]pyrene [PMID 27901495]; bisphenol A [PMID 30816183, 31715268, 34947998]; ethylparaben [PMID 37690743]; lead(0) [PMID 19921347]; niclosamide [PMID 36318118].